Relations of Homo sapiens MX1 in Comparative Toxicogenomics Database, through Pathway Commons
Gene-to-gene relations here were derived automatically, often by joining two papers through a shared chemical. They need not mean that one gene acts on the other.

MX1 has its expression controlled by ESR2 [PMID 20884965]; IFNA1 [PMID 20370541]; IFNA13 [PMID 20370541]; TGFB1 [PMID 30165855].
MX1 is affected by (-)-epigallocatechin 3-gallate [PMID 22079256, 32512070]; 17beta-estradiol [PMID 23373633, 30165855]; 2,2',4,4',5,5'-hexachlorobiphenyl [PMID 23146750]; 2,2',4,4'-Tetrabromodiphenyl ether [PMID 19095052, 23146750, 31675489]; 2,3,7,8-tetrachlorodibenzodioxine [PMID 12377990, 33387578]; 5-aza-2'-deoxycytidine [PMID 16367923, 17330099, 21856257]; 6alpha-methylprednisolone [PMID 19192274]; Arsenic Trioxide [PMID 19364129]; CGP 52608 [PMID 28238834]; Copper [PMID 24690739]; Lactic Acid [PMID 30851411]; N(alpha)-methyl-L-tryptophan [PMID 31054353]; N-Acetyl-S-(1,2-dichlorovinyl)-cysteine [PMID 16844155]; N-acetyl-L-cysteine [PMID 34051100]; S-(1,2-dichlorovinyl)-L-cysteine [PMID 35811015]; Selenium [PMID 19244175]; Vitamin E [PMID 19244175]; acetylsalicylic acid [PMID 15928584]; acrolein [PMID 32699268]; all-trans-retinoic acid [PMID 33167477]; alpha-pinene [PMID 32699268]; azathioprine [PMID 19192274]; benzene [PMID 19162166, 33064461]; benzo[a]pyrene [PMID 11356909, 19152381, 20713471, 23735875, 27901495, 30453624]; bis(2-chloroethyl) sulfide [PMID 25102026].
MX1 is affected by bis(2-ethylhexyl) phthalate [PMID 31163220]; bisphenol A [PMID 31601247, 31675489]; chromium(6+) [PMID 30690063]; cinnamaldehyde [PMID 19524605]; cyclosporin A [PMID 20106945, 22147139, 27989131, 33631201]; decabromodiphenyl ether [PMID 31675489]; diclofenac [PMID 19192274]; dieldrin [PMID 34051100]; dimethylarsinous acid [PMID 23876855]; disulfiram [PMID 24690739]; diuron [PMID 35967413]; doxorubicin [PMID 29803840]; formaldehyde [PMID 28937961]; fragrance [PMID 24768652]; fulvestrant [PMID 31601247]; genistein [PMID 20884965]; hydroquinone [PMID 31256213]; iopamidol [PMID 29705293]; lipopolysaccharide [PMID 15860229, 22687549, 24056979, 26582142, 28070326, 35811015]; lucanthone [PMID 21148553]; methotrexate [PMID 19192274]; methylarsonic acid [PMID 28793237]; nickel atom [PMID 14575637, 24768652, 25583101]; nickel sulfate [PMID 25673294]; ozone [PMID 32699268].
MX1 is affected by paracetamol [PMID 21420995, 32479839, 33387578]; paraquat [PMID 34097952]; pentanal [PMID 26079696]; perfluorooctanoic acid [PMID 19162173, 37738295]; piroxicam [PMID 19192274]; poly(I:C) [PMID 17669408, 22558189, 26418342, 34051100]; potassium chromate [PMID 22079256, 22714537]; prednisolone [PMID 19192274]; protein kinase inhibitor [PMID 28003376]; silicon dioxide [PMID 22300531, 23806026, 25351596, 25895662, 29341224]; sodium arsenite [PMID 17400579, 23876855]; sodium aurothiomalate [PMID 19192274]; sulindac sulfide [PMID 16184548]; tamoxifen [PMID 19155303]; temozolomide [PMID 31758290]; tert-butyl hydroperoxide [PMID 15336504]; testosterone [PMID 33359661]; testosterone enanthate [PMID 17440010]; tetrachloroethene [PMID 16010555]; tofacitinib [PMID 25487280]; trichostatin A [PMID 14575637]; triclosan [PMID 30510588]; valproic acid [PMID 23527032, 29154799]; volatile organic compound [PMID 32699268]; vorinostat [PMID 17330099].
MX1 is affected by zidovudine [PMID 20370541].
MX1 is in a complex with RORA.